IBA57 regulon
Saccharomyces cerevisiae S288c, YEASTRACT+

Systematic name: YJR122W
Product: Iba57p
Targets: 48 genes: 0 with DNA binding evidence, 48 with expression evidence, 0 with both
Sign: positive means that the factor raises the gene's expression

Microarray analysis - WT vs TF Deletion (indirect evidence; Reimand 2010, PMID 20385592). Strain BY4741; S288C; R1158. Condition: Standard YPD conditions Dataset ewxtracted from The Longhorn Array Database (LAD). Transcription factor gene deletion. Genes positively regulated (22):
YBR089W, ARG4, ASG1, LSM1, ASF1, BAT2, CAP1, MSN2, DDR48, RHO5, YGP1, FKH2, YDJ1, COG5, PFK27, MCH4, STI1, AKR2, TYE7, HSP82, SWI1, YAL004W

Microarray analysis - WT vs TF Deletion (indirect evidence; Reimand 2010, PMID 20385592). Strain BY4741; S288C; R1158. Condition: Standard YPD conditions Dataset ewxtracted from The Longhorn Array Database (LAD). Transcription factor gene deletion. Genes negatively regulated (26):
PHO5, PCA1, PHO89, BUD3, TMA17, LCD1, RMD8, ZRT1, HFM1, OLE1, CDC23, HCS1, GAP1, UBP11, BRE2, VPS63, ITT1, RCH1, VPS20, ESC1, BIO3, IZH4, IZH2, GPB1, SUR1,
FLR1
